Tetrahydrofolate interconversion in Streptococcus pyogenes serotype M12 (strain MGAS2096)

Class: One-carbon metabolism

Member: Formate--tetrahydrofolate ligase 1, gene fhs1 (MGAS2096_Spy0986), UniProt Q1JBM0, EC 6.3.4.3
  (6S)-5,6,7,8-tetrahydrofolate + formate + ATP = (6R)-10-formyltetrahydrofolate + ADP + phosphate [RHEA:20221]
  Evidence for the pathway: by sequence model
Member: Formate--tetrahydrofolate ligase 2, gene fhs2 (MGAS2096_Spy1807), UniProt Q1J9F2, EC 6.3.4.3
  (6S)-5,6,7,8-tetrahydrofolate + formate + ATP = (6R)-10-formyltetrahydrofolate + ADP + phosphate [RHEA:20221]
  Evidence for the pathway: by sequence model
Member: Bifunctional protein FolD, gene folD (MGAS2096_Spy1252), UniProt Q1JAV4, EC 1.5.1.5, 3.5.4.9
  (6R)-5,10-methylene-5,6,7,8-tetrahydrofolate + NADP(+) = (6R)-5,10-methenyltetrahydrofolate + NADPH [RHEA:22812]
  (6R)-5,10-methenyltetrahydrofolate + H2O = (6R)-10-formyltetrahydrofolate + H(+) [RHEA:23700]
  Evidence for the pathway: by sequence model
Member: Serine hydroxymethyltransferase, gene glyA (MGAS2096_Spy0941), UniProt Q1JBR5, EC 2.1.2.1
  (6R)-5,10-methylene-5,6,7,8-tetrahydrofolate + glycine + H2O = (6S)-5,6,7,8-tetrahydrofolate + L-serine [RHEA:15481]
  Cofactors: pyridoxal 5'-phosphate
  Location: Cytoplasm
  Function: Catalyzes the reversible interconversion of serine and glycine with tetrahydrofolate (THF) serving as the one-carbon carrier. This reaction serves as the major source of one-carbon groups required for the biosynthesis of purines, thymidylate, methionine, and other important biomolecules. Also exhibits THF-independent aldolase activity toward beta-hydroxyamino acids, producing glycine and aldehydes, via a retro-aldol mechanism.
  Evidence for the pathway: by sequence model
